Pathway figure: Schlafen 11 expression in human acute leukemia cells with gain-of-function mutations in the interferon-JAK signaling pathway
Paper: Schlafen 11 expression in human acute leukemia cells with gain-of-function mutations in the interferon-JAK signaling pathway. Yasuhisa Murai, et al. iScience. 2021 Oct 22;24(10):103173. PMC8517841, GA1

Caption: Figure
